chn (ZFIN:ZDB-GENE-070117-2512)
Organism: Danio rerio
Type: Gene Ontology causal activity model

Annotated activities:
- ZDB-GENE-070117-2512 acts causally upstream of or within pharyngeal system development [mutant phenotype: PMID 8625830]